UQCRC2: innate immunity interactions
Curated in InnateDB. Organism: Homo sapiens.

- ADRB2 physically associates with UQCRC2 (physical association). coimmunoprecipitation, epithelial cell, embryonic kidney cell line, PMID 23798571